atp1a1a.2 (ZFIN:ZDB-GENE-001212-2)
Organism: Danio rerio
Type: Gene Ontology causal activity model

Annotated activities:
- atp1a1a.2 acts causally upstream of or within semicircular canal morphogenesis [PMID 16566913]